# STMP1
Organism: Homo sapiens
Identifier: E0CX11
Protein name: Short transmembrane mitochondrial protein 1

Regulation collected from pathway and interaction resources:
- AR (Androgen receptor) regulates transcription of STMP1 [HTRIdb; PMID 20610535]

Intercellular roles and location: intracellular, transmembrane